Reaction: ATP + Coenzyme A + Benzoyl acetate <-> Diphosphate + AMP + Benzoyl acetyl-CoA (SABIO-RK)